Relations of Homo sapiens MIR642B in Comparative Toxicogenomics Database, through Pathway Commons

MIR642B is affected by Lactic Acid [PMID 30851411]; decabromodiphenyl ether [PMID 34166751].